hsa-miR-154-5p
Homo sapiens, DIANA-TarBase

Experimentally supported targets (74):
- ACSL3 (acyl-CoA synthetase long chain family member 3)
- ACTR3 (actin related protein 3)
- ADAR (adenosine deaminase RNA specific)
- API5 (apoptosis inhibitor 5)
- ATP2A3 (ATPase sarcoplasmic/endoplasmic reticulum Ca2+ transporting 3)
- BAZ2A (bromodomain adjacent to zinc finger domain 2A)
- BOD1L1 (biorientation of chromosomes in cell division 1 like 1)
- C4orf46 (chromosome 4 open reading frame 46)
- CDKN2AIP (CDKN2A interacting protein)
- CFTR (CF transmembrane conductance regulator)
- CLN8 (CLN8 transmembrane ER and ERGIC protein)
- COL5A2 (collagen type V alpha 2 chain)
- COL6A2 (collagen type VI alpha 2 chain)
- CPEB3 (cytoplasmic polyadenylation element binding protein 3)
- CPNE3 (copine 3)
- DDR2 (discoidin domain receptor tyrosine kinase 2)
- DDX52 (DExD-box helicase 52)
- EIF4E2 (eukaryotic translation initiation factor 4E family member 2)
- FAF2 (Fas associated factor family member 2)
- GGA3 (golgi associated, gamma adaptin ear containing, ARF binding protein 3)
- GOLGA7B (golgin A7 family member B)
- ITCH (itchy E3 ubiquitin protein ligase)
- KLHDC2 (kelch domain containing 2)
- LAMA4 (laminin subunit alpha 4)
- LARS1 (leucyl-tRNA synthetase 1)
- LRRFIP1 (LRR binding FLII interacting protein 1)
- ME2 (malic enzyme 2)
- MON2 (MON2 regulator of endosome-to-Golgi trafficking)
- MRFAP1 (Morf4 family associated protein 1)
- MRFAP1L1 (Morf4 family associated protein 1 like 1)
- MTHFD2 (methylenetetrahydrofolate dehydrogenase (NADP+ dependent) 2, methenyltetrahydrofolate cyclohydrolase)
- MYO18A (myosin XVIIIA)
- MYO9B (myosin IXB)
- NABP1 (nucleic acid binding protein 1)
- NCAPD2 (non-SMC condensin I complex subunit D2)
- NCK1 (NCK adaptor protein 1)
- NPAS2 (neuronal PAS domain protein 2)
- NPIPB3 (nuclear pore complex interacting protein family member B3)
- NPIPB5 (nuclear pore complex interacting protein family member B5)
- NUP98 (nucleoporin 98 and 96 precursor)
- OGT (O-linked N-acetylglucosamine (GlcNAc) transferase)
- PANK1 (pantothenate kinase 1)
- PCGF5 (polycomb group ring finger 5)
- PDCD6IP (programmed cell death 6 interacting protein)
- PFN2 (profilin 2)
- PHIP (PHIP subunit of CUL4-Ring ligase complex)
- PLEC (plectin)
- PLEKHH1 (pleckstrin homology, MyTH4 and FERM domain containing H1)
- PNRC2 (proline rich nuclear receptor coactivator 2)
- PTPRD (protein tyrosine phosphatase receptor type D)
- RAB23 (RAB23, member RAS oncogene family)
- RAB27A (RAB27A, member RAS oncogene family)
- RASSF3 (Ras association domain family member 3)
- RPS4X (ribosomal protein S4 X-linked)
- RWDD4 (RWD domain containing 4)
- SERBP1 (SERPINE1 mRNA binding protein 1)
- SH3PXD2A (SH3 and PX domains 2A)
- SLC25A36 (solute carrier family 25 member 36)
- SPTLC2 (serine palmitoyltransferase long chain base subunit 2)
- SUPT16H (SPT16 homolog, facilitates chromatin remodeling subunit)
- TANK (TRAF family member associated NFKB activator)
- TFPI (tissue factor pathway inhibitor)
- TMBIM1 (transmembrane BAX inhibitor motif containing 1)
- TNFAIP3 (TNF alpha induced protein 3)
- TP53BP1 (tumor protein p53 binding protein 1)
- TP53BP2 (tumor protein p53 binding protein 2)
- TPM4 (tropomyosin 4)
- UBE2O (ubiquitin conjugating enzyme E2 O)
- UGGT1 (UDP-glucose glycoprotein glucosyltransferase 1)
- VCP (valosin containing protein)
- WDFY3 (WD repeat and FYVE domain containing 3)
- XBP1 (X-box binding protein 1)
- ZFP36L1 (ZFP36 like 1 zinc finger CCCH-type)
- ZNF217 (zinc finger protein 217)
